Crot, carnitine O-octanoyltransferase (Mus musculus)
====================================================

Lipid-related gene in the LIPID MAPS Proteome Database (LMP002456). Gene ID 74114. UniProt Q9DC50.

Synonyms: 1200003H03Rik
Alternate names: peroxisomal carnitine O-octanoyltransferase; COT
Map Location: 5 A1 5
EC Number: 2.3.1.137
Catalytic Activity: Octanoyl-CoA + L-carnitine = CoA + L- octanoylcarnitine. {ECO:0000269 PubMed:15492013}.
Function: Beta-oxidation of fatty acids. The highest activity concerns the C6 to C10 chain length substrate. {ECO:0000269 PubMed:15492013}.
Pathway: Lipid metabolism; fatty acid beta-oxidation.
Similarity: Belongs to the carnitine/choline acetyltransferase family. {ECO:0000305}.
Subcellular Location: Peroxisome {ECO:0000305}.
KEGG pathways: Peroxisome
Reactome pathways: Beta-oxidation of pristanoyl-CoA; Peroxisomal lipid metabolism
GO function: carnitine O-octanoyltransferase activity (IDA)
GO process: carnitine metabolic process (IDA); coenzyme A metabolic process (IDA); fatty acid beta-oxidation (IEA); fatty acid metabolic process (IDA); fatty acid transport (IDA); generation of precursor metabolites and energy (IEA); medium-chain fatty acid metabolic process (IEA)
GO component: mitochondrion (IDA); peroxisome (IDA)
Domains: Acyltransferase ChoActase/COT/CPT